(+)-7-isojasmonate + L-isoleucine + ATP = L-isoleucine-(+)-7-isojasmonate + AMP + diphosphate + H(+)
Rhea reaction RHEA:54812

Participants:
- (+)-7-isojasmonate: CHEBI:136179; formula C12H17O3, charge -1; SMILES CC/C=C\C[C@@H]1C(=O)CC[C@@H]1CC(=O)[O-]
- L-isoleucine [L-isoleucine zwitterion]: CHEBI:58045; formula C6H13NO2, charge 0; SMILES CC[C@H](C)[C@H]([NH3+])C(=O)[O-]
- ATP [ATP(4−)]: CHEBI:30616; formula C10H12N5O13P3, charge -4; SMILES Nc1ncnc2c1ncn2[C@@H]1O[C@H](COP(=O)([O-])OP(=O)([O-])OP(=O)([O-])[O-])[C@@H](O)[C@H]1O
- L-isoleucine-(+)-7-isojasmonate [N-[(+)-7-isojasmonyl]-L-isoleucinate]: CHEBI:136180; formula C18H28NO4, charge -1; SMILES CC/C=C\C[C@@H]1C(=O)CC[C@@H]1CC(=O)N[C@H](C(=O)[O-])[C@@H](C)CC
- AMP [adenosine 5'-monophosphate(2−)]: CHEBI:456215; formula C10H12N5O7P, charge -2; SMILES Nc1ncnc2c1ncn2[C@@H]1O[C@H](COP(=O)([O-])[O-])[C@@H](O)[C@H]1O
- diphosphate [diphosphate(3−)]: CHEBI:33019; formula HO7P2, charge -3; SMILES O=P([O-])([O-])OP(=O)([O-])O
- H(+) [hydron]: CHEBI:15378; formula H, charge 1; SMILES [H+]
Reaction SMILES (left to right): CC/C=C\C[C@@H]1C(=O)CC[C@@H]1CC(=O)[O-].CC[C@H](C)[C@H]([NH3+])C(=O)[O-].NC1=NC=NC2=C1N=CN2[C@@H]1O[C@H](COP(=O)([O-])OP(=O)([O-])OP(=O)([O-])[O-])[C@@H](O)[C@H]1O>>CC/C=C\C[C@@H]1C(=O)CC[C@@H]1CC(=O)N[C@H](C(=O)[O-])[C@@H](C)CC.NC1=NC=NC2=C1N=CN2[C@@H]1O[C@H](COP(=O)([O-])[O-])[C@@H](O)[C@H]1O.O=P([O-])([O-])OP(=O)([O-])O.[H+]
Status: approved, chemically balanced.
Gene Ontology function: GO:0080123 jasmonoyl-L-amino acid ligase activity
Specific form of: a jasmonate + an L-alpha-amino acid + ATP = a jasmonyl-L-amino acid + AMP + diphosphate + H(+) (RHEA:55772)

Enzymes curated in Swiss-Prot (1 proteins, 1 organisms):
- Arabidopsis thaliana (Mouse-ear cress): JAR1, Jasmonoyl--L-amino acid synthetase JAR1 (Q9SKE2; physiological direction left-to-right; experimental; PMID:15258265)

Literature: PMID:15258265
